Curated chemical-gene interactions, Comparative Toxicogenomics Database
Organism: Mus musculus

The compound results in increased expression of protein:
- Crebbp, Hnf1a, Ppm1l, Tgfbr2 (PMID 39714734)

The compound results in increased expression of mRNA:
- Csnk2a1, Mark2, Rps27a (PMID 39714734)

The compound results in decreased expression of mRNA:
- Stk36, Tgfbr2, Ubc (PMID 39714734)

The compound analog binds to protein:
- Nr3c1 (PMID 926113)

The compound binds to protein:
- Nr3c1 (PMID 926113)

Interactions in context:
- ABCB1A protein affects the transport of the compound (PMID 16105236)

Effects on cell and tissue processes:
- [the compound co-treated with Ibuprofen] results in increased cell death, in Jejunum (PMID 29222744)
- the compound promotes the reaction [INS protein results in increased establishment of protein localization to plasma membrane], in 3T3-L1 Cells (PMID 30591588)
- the compound promotes the reaction [[INS protein results in increased establishment of protein localization to plasma membrane] which affects the localization of SLC2A4 protein], in 3T3-L1 Cells (PMID 30591588)

Compound: Triamcinolone Acetonide (MeSH D014222)
